# 6-Phospho-D-gluconate
KEGG compound C00345

Properties
Formula: C6H13O10P
Exact mass: 276.0246
Mol weight: 276.14

Reactions
6-Phospho-D-gluconate + NADP+ <=> D-Ribulose 5-phosphate + CO2 + NADPH + H+ (R01528, EC 1.1.1.351, 1.1.1.44)
ATP + D-Gluconic acid <=> ADP + 6-Phospho-D-gluconate (R01737, EC 2.7.1.12)
6-Phospho-D-gluconate + NAD+ <=> 6-Phospho-2-dehydro-D-gluconate + NADH + H+ (R02032, EC 1.1.1.43)
6-Phospho-D-gluconate + NADP+ <=> 6-Phospho-2-dehydro-D-gluconate + NADPH + H+ (R02034, EC 1.1.1.43)
D-Glucono-1,5-lactone 6-phosphate + H2O <=> 6-Phospho-D-gluconate (R02035, EC 3.1.1.31)
6-Phospho-D-gluconate <=> 2-Dehydro-3-deoxy-6-phospho-D-gluconate + H2O (R02036, EC 4.2.1.12)
6-Phospho-D-gluconate + NAD+ <=> D-Ribulose 5-phosphate + CO2 + NADH + H+ (R10221, EC 1.1.1.343, 1.1.1.351)

Pathways
Pentose phosphate pathway (map00030)
Metabolic pathways (map01100)
Biosynthesis of secondary metabolites (map01110)
Microbial metabolism in diverse environments (map01120)
Carbon metabolism (map01200)

Modules
Pentose phosphate pathway (Pentose phosphate cycle) (M00004)
Pentose phosphate pathway, oxidative phase, glucose-6P => ribulose-5P (M00006)
Entner-Doudoroff pathway, glucose-6P => glyceraldehyde-3P + pyruvate (M00008)

Cross-references
PubChem: 3638
ChEBI: 48928
KNApSAcK: C00007481
PDB-CCD: 6PG[PDBj]
J-GLOBAL: J1.343.743B
